Intracellular demand in Escherichia coli APEC O1
Subsystem of iAPECO1_1312, a genome-scale metabolic model of Escherichia coli APEC O1. It holds 7 reactions.

Boundary reactions, cytosol, leaves the system: P-Cresol; 5'-deoxyribose; Aminoacetaldehyde; S-Adenosyl-4-methylthio-2-oxobutanoate; (2R,4S)-2-methyl-2,3,3,4-tetrahydroxytetrahydrofuran; Oxamate.

Boundary reactions, periplasm, leaves the system: 2 3 2'3' Tetrakis beta hydroxymyristoyl D glucosaminyl 1 6 beta D glucosamine 1 4' bisphosphate.